Pyridoxine 5'-phosphate biosynthesis in Burkholderia mallei (strain ATCC 23344)

Class: Cofactor biosynthesis

Sub-pathway: pyridoxine 5'-phosphate from D-erythrose 4-phosphate
Step 5 of 5: Pyridoxine 5'-phosphate synthase, gene pdxJ (BMA0546), UniProt Q3V7M2, EC 2.6.99.2
  3-amino-2-oxopropyl phosphate + 1-deoxy-D-xylulose 5-phosphate = pyridoxine 5'-phosphate + phosphate + 2 H2O + H(+) [RHEA:15265]
  Location: Cytoplasm
  Function: Catalyzes the complicated ring closure reaction between the two acyclic compounds 1-deoxy-D-xylulose-5-phosphate (DXP) and 3-amino-2-oxopropyl phosphate (1-amino-acetone-3-phosphate or AAP) to form pyridoxine 5'-phosphate (PNP) and inorganic phosphate.
  Evidence for the pathway: by sequence model
